Zinc finger protein PLAG1 (gene PLAG1, UniProt Q6DJT9, HMDBP10914, locus 8q12); also called Pleiomorphic adenoma gene 1 protein

Organism: Homo sapiens
Location: Nucleus
General function: Involved in zinc ion binding
Specific function: Transcription factor whose activation results in up- regulation of target genes, such as IGFII, leading to uncontrolled cell proliferation:when overexpressed in cultured cells, higher proliferation rate and transformation are observed. Other target genes such as CRLF1, CRABP2, CRIP2, PIGF are strongly induced in cells with PLAG1 induction. Proto-oncogene whose ectopic expression can trigger the development of pleomorphic adenomas of the salivary gland and lipoblastomas. Overexpression is associated with up-regulation of IGFII, is frequently observed in hepatoblastoma, common primary liver tumor in childhood. Cooperates with CBFB-MYH11, a fusion gene important for myeloid leukemia

Associated metabolites:
Zinc

Gene Ontology:
Component: intracellular; cell part
Function: cation binding; nucleic acid binding; zinc ion binding; transition metal ion binding; binding; metal ion binding; ion binding

References:
PMID 15489334, PMID 10987300, PMID 15208321, PMID 15642402, PMID 9020842, PMID 10029085, PMID 11882654, PMID 9722527, PMID 9525740, PMID 10646861, PMID 11888928, PMID 14695992, PMID 14712223, PMID 16207715, PMID 16736500